PrP106–126 exposure induces ROS accumulation, leading to mitochondrial dysfunction and cell death
Irisin regulates oxidative stress and mitochondrial dysfunction through the UCP2-AMPK pathway in prion diseases. Pei Wen, et al. Cell Death Dis. 2025 Dec;16(1). PMC11790890, F0

PrP106–126 exposure induces ROS accumulation, leading to mitochondrial dysfunction and cell death. Irisin has a protective effect against PrP106–126 toxicity and depends on the activation of the UCP2-AMPK signaling pathway

Candidate Homo sapiens genes, from OCR of the figure and alias matching: ATP8A2, FNDC5, UCP2, PRKAA1, PRKAA2, PRKAB1, PRKAB2, PRKAG1, PRKAG2, PRKAG3, GABPA, NFE2L2
